PDK1 (Homo sapiens): relations recorded in PhosphoSitePlus

PDK1 changes the state of PDHA1 [PMID 7499431, 7782287, 8798399, 9405293, 11092882, 11485553 and 129 more]; PDHA2 [PMID 7499431, 8798399, 9405293, 11485553, 11486000, 15491150 and 67 more].
PDK1 controls phosphorylation of PDHA1 [PMID 7782287, 11092882, 11485553, 11486000, 15302935, 16436377 and 122 more]; PDHA2 [PMID 16436377, 17494752, 18088087, 18212344, 18220336, 18669648 and 58 more].
PDK1 has its phosphorylation controlled by ABL1 [PMID 22195962, 26942675]; AKT1 [PMID 19835603, 21406692, 27505672]; AKT2 [PMID 19835603, 21406692, 27505672]; FGFR1 [PMID 22195962, 26942675]; FLT3 [PMID 22195962, 26942675]; JAK2 [PMID 22195962, 26942675]; PGK1 [PMID 26942675, 31578148, 32737469, 33212041].